MNXR167295: reaction in the MetaNetX namespace

Reaction: a 5'-end (N(7)-methyl 5'-triphosphoguanosine)-(purine-ribonucleoside) in mRNA (MNXM1090605) + H2O (WATER) = a 5'-end phospho (purine-ribonucleoside) in mRNA (MNXM1091141) + N(7)-methyl-GDP (MNXM3884)
Not balanced or not checked.

The same reaction in each source database:
- Rhea 37371: a 5'-end (N(7)-methyl 5'-triphosphoguanosine)-(purine-ribonucleoside) in mRNA + H2O = a 5'-end phospho (purine-ribonucleoside) in mRNA + N(7)-methyl-GDP + 2 H(+)
